Organism: Limosilactobacillus reuteri (strain DSM 20016) (Lactobacillus reuteri)

Sub-pathway: D-fructose 6-phosphate from N-acetylneuraminate
Step 5 of 5: Glucosamine-6-phosphate deaminase, gene nagB (Lreu_1026), UniProt A5VKB2, EC 3.5.99.6
  alpha-D-glucosamine 6-phosphate + H2O = beta-D-fructose 6-phosphate + NH4(+) [RHEA:12172]
  Function: Catalyzes the reversible isomerization-deamination of glucosamine 6-phosphate (GlcN6P) to form fructose 6-phosphate (Fru6P) and ammonium ion.
  Evidence for the pathway: by sequence model

Pathway: N-acetylneuraminate degradation (amino-sugar metabolism) in Limosilactobacillus reuteri (strain DSM 20016) (Lactobacillus reuteri).
